Organism: Arabidopsis thaliana (Mouse-ear cress)

Member: Phenylalanine N-monooxygenase, gene CYP79A2 (At5g05260), UniProt Q9FLC8, EC 1.14.14.40
  L-phenylalanine + 2 reduced [NADPH--hemoprotein reductase] + 2 O2 = (E)-phenylacetaldehyde oxime + 2 oxidized [NADPH--hemoprotein reductase] + CO2 + 3 H2O + 2 H(+) [RHEA:33263] PMID:10799553
  Cofactors: heme
  Location: Endoplasmic reticulum membrane; Single-pass membrane protein
  Function: Converts L-phenylalanine into phenylacetaldoxime, the precursor of benzylglucosinolate (glucotropeolin).

Pathway: phenylglucosinolate biosynthesis (secondary metabolite biosynthesis) in Arabidopsis thaliana (Mouse-ear cress).
